# C1y-C2x:C1z-*:C1x+N1y-C1x+N2y; C1z-C8y:C1y-*:C1x+C2y+C8y-C1x+C8y+C8y; N1y-N2y:*-*:C1x+C1x+C1y-C1x+C1x+C2x; N2x-N4x:*-*:C2y+C8y-C8y+C8y
KEGG reaction class RC03593 (atom-type changes at the reaction centre, the different atoms and the matched atoms)

Substrate-product pairs
- 17-Dehydropreakuammicine / 3,17-Didehydrostemmadenine

Reactions
- 3,17-Didehydrostemmadenine <=> 17-Dehydropreakuammicine + H+ (R13329)

Pathways
- Indole alkaloid biosynthesis (rn00901)
- Metabolic pathways (rn01100)
- Biosynthesis of secondary metabolites (rn01110)

Orthologs
- (19E)-geissoschizine oxidase [EC:1.14.19.80] (K27780)
